Candidate Homo sapiens genes, from OCR of the figure and alias matching: MAPK8, MAPK9, JUN, APOBEC3A, APOBEC3A_B, CD274

Caption: The cytidine deaminase APOBEC3A converts C to U in single-stranded DNA. In contrast to catalytically dead APOBEC3A (E72A), catalytically active APOBECA induces expression of PD-L1 via activation of replication-associated DNA damage and induction of the JNK/c-JUN stress response pathway. APOBEC3A-mediated PD-L1 expression represents both a mechanism of immune evasion as well as a targetable vulnerability in cancer cells. ICB, immune checkpoint blockade
Paper: Cytidine Deaminase APOBEC3A Regulates PD-L1 Expression in Cancer Cells in a JNK/c-JUN-dependent Manner. Kailiang Zhao, et al. Mol Cancer Res. ;19(9):1571-1582. PMC8419025, F7
Pathway figure: APOBEC3A-induced PD-L1 expression
